Studies on the synthesis and stability of Alpha-ketoacyl peptides
Studies on the synthesis and stability of α-ketoacyl peptides. Johann Sajapin, et al. Amino Acids. 2020;52(10):1425-1438. PMC7595973, F9

Proposed decomposition pathway of α-ketoacyl peptides (9) in the absence of water leading to carbonyl-free compounds and in the presence of water leading to hydrolysis into α-keto acid (11) and C-terminal amino compound (12), which can further react with each other forming a Schiff base (13). The latter can cleave and decarboxylate forming the Strecker aldehyde (14) of the α-keto acid or hydrolyze causing transamination and the formation of amino acid (15) and C-terminal α-keto compound (16). R1 and R2 are amino acid side chains, R3 is -OH or amino acid
